Bmpr2: innate immunity interactions
Curated in InnateDB. Organism: Mus musculus.

Bmpr1a interacts with Bmpr2 (physical association). coimmunoprecipitation, smooth muscle cell, aorta, PMID 18725205
Bmpr2 interacts with Gnb2l1 (physical association). two hybrid, PMID 17515463; pull down, fibroblast, embryonic fibroblast cell line, PMID 17515463; anti tag coimmunoprecipitation, fibroblast, embryonic fibroblast cell line, PMID 17515463
Cav1 interacts with Bmpr2 (physical association). coimmunoprecipitation, smooth muscle cell, aorta, PMID 18725205